Pathway figure: The effect of stress on FOXO pathway
Paper: Breast carcinoma is a multifactorial disease involving FOXN3, SINA3 and NEAT through repression of GATA3 and TJP. Dina Sabry, et al. J Thorac Dis. 2018 Mar;10(3):1167-1171. PMC5906258, F1
Text mining of the figure suggests these Homo sapiens genes: FOXO1, TP53, FOXO4, FOXO3, FOXO6, CTNNB1
